Regulator: FOS (Fos proto-oncogene, AP-1 transcription factor subunit)
Organism: Homo sapiens
Source: CollecTRI2 (part 2 of 2)
Regulator class: DNA-binding transcription factor
Content: signed links from curated resources and from text mining of abstracts (ExTRI2); counts in brackets are statements of an increase or a decrease

Activated targets, continued:
- SFTPA1: ExTRI2, GEREDB (5 up, 0 down); PMID 20688121, 21166190
- SIRT1: ExTRI2; PMID 26225773
- SIRT6: ExTRI2, NTNU Curated (2 up, 0 down); PMID 23041974
- SLC12A2: ExTRI2; PMID 23199419
- SLC17A6: ExTRI2; PMID 21461384, 27539452
- SLC17A8: ExTRI2; PMID 22341428
- SLC26A3: ExTRI2, NTNU Curated (6 up, 2 down); PMID 1700011, 22159277, 1709740, 9218534
- SLC2A1 (solute carrier family 2 member 1): ExTRI2 (3 up, 0 down); PMID 14499865
- SLC2A3 (solute carrier family 2 member 3): ExTRI2; PMID 23851016
- SLC37A1: ExTRI2; PMID 19894109
- SLC4A7 (solute carrier family 4 member 7): ExTRI2 (2 up, 0 down); PMID 27784683
- SLC6A12: ExTRI2; PMID 18056707, 27539452
- SLC7A11: ExTRI2; PMID 37494767
- SLC9A3: ExTRI2; PMID 12027224
- SLCO2A1: ExTRI2; PMID 30124866
- SMAD7: ExTRI2, TRRUST, DoRothEA_A (2 up, 0 down); PMID 15579469
- SNHG14: ExTRI2; PMID 37300688
- SOCS3: ExTRI2, NTNU Curated (4 up, 0 down); PMID 17609438, 18571793, 33739574, 17947670
- SOD2: ExTRI2; PMID 11489890
- SOX2: ExTRI2; PMID 27965308
- SOX7: ExTRI2, TRRUST (2 up, 0 down); PMID 22171135
- SOX9: ExTRI2; PMID 28552607
- SP3: ExTRI2, TFactS, DoRothEA_A (3 up, 0 down); PMID 18342022
- SPHK1 (sphingosine kinase 1): ExTRI2, NTNU Curated (2 up, 0 down); PMID 24342046
- SPP1: ExTRI2, NTNU Curated (10 up, 0 down); PMID 15790955, 16491116, 17360982, 17413042, 20427276, 35405275, 32761057
- SPTB: ExTRI2; PMID 1902783
- SRF: ExTRI2; PMID 19173292
- SRR: TRRUST, TFactS, DoRothEA_A (2 up, 0 down); PMID 15681805
- SRXN1: ExTRI2; PMID 20826812
- SST: ExTRI2, TFactS, NTNU Curated (5 up, 0 down); PMID 1974651, 10523647, 2850967, 7988469, 1350204, 36639888, 8612554
- STAR: ExTRI2, TRRUST, SIGNOR, DoRothEA_A (11 up, 6 down); PMID 19150388, 19022561, 11911955, 25001622, 21047949, 14673133, 17909266, 29887570 and 1 more
- STARD10: ExTRI2; PMID 30611309
- STAT5B: ExTRI2; PMID 10828073
- STIM1: ExTRI2, DoRothEA_A (3 up, 0 down); PMID 25016017, 32817784
- SWAP70 (switching B cell complex subunit SWAP70): ExTRI2; PMID 15294973
- SYP: ExTRI2; PMID 19819736
- SYT1: ExTRI2; PMID 15294973
- TAC3 (tachykinin precursor 3): ExTRI2; PMID 24169048
- TAMM41: ExTRI2; PMID 21998197
- TCF7L2: ExTRI2; PMID 29331016
- TDRD7 (tudor domain containing 7): ExTRI2; PMID 37664852
- TF (transferrin): ExTRI2, GEREDB, NTNU Curated (5 up, 1 down); PMID 10319327, 8835393, 1491688, 7789331
- TFF2 (trefoil factor 2): ExTRI2; PMID 19541923
- TGFB1: ExTRI2, CytReg (30 up, 1 down); PMID 16637060, 21344377, 12794825, 16896927, 23437118, 37954612, 34896196, 21801875 and 13 more
- TH: ExTRI2, TFactS, NTNU Curated (35 up, 4 down); PMID 20100814, 1383560, 19912882, 7909583, 9729288, 12181441, 12787062, 11902120 and 25 more
- TIMP1: ExTRI2, TFactS, NTNU Curated (10 up, 5 down); PMID 12525489, 15777790, 2159816, 8601460, 9478976, 30624427, 10914841, 18854176 and 5 more
- TLR3: ExTRI2; PMID 23163821
- TMED2: ExTRI2; PMID 8828738
- TNF: ExTRI2, CytReg (11 up, 11 down); PMID 10837498, 25567680, 19285436, 19043087, 11769732, 37651886, 34031145, 37965310 and 6 more
- TNFAIP3: ExTRI2; PMID 28465464
- TNFAIP6: ExTRI2, TFactS, DoRothEA_A; PMID 7935377
- TNFRSF8: ExTRI2; PMID 19932769
- TNFSF10: ExTRI2; PMID 25827060
- TNFSF11: ExTRI2 (4 up, 0 down); PMID 31578308, 21487009, 37639358, 33058301
- TNFSF13B: ExTRI2, NTNU Curated (3 up, 0 down); PMID 22537850, 32753567, 23684916
- TP53 (tumor protein p53): ExTRI2, TRRUST, TFactS, NTNU Curated, DoRothEA_A (6 up, 2 down); PMID 10348347, 22772468, 12359147, 36698183, 24037529, 10516009, 18445683, 23494858
- TPM3: ExTRI2; PMID 7845686
- TPSAB1: ExTRI2, TFactS, GEREDB (3 up, 0 down); PMID 16730810
- TREM1: ExTRI2; PMID 21683719
- TREX1: ExTRI2 (3 up, 0 down); PMID 23578789, 37474626, 20511593
- TRH: ExTRI2 (4 up, 0 down); PMID 9809642, 10547001, 7750495, 1954900, 20136691, 19912940, 9593821
- TRPM2: ExTRI2; PMID 37454827
- TRPM6: ExTRI2, GEREDB (5 up, 0 down); PMID 18026717, 30241394
- TSHR: ExTRI2; PMID 10770487
- TSPO: ExTRI2 (2 up, 0 down); PMID 31536603, 30412797
- TWIST1: ExTRI2; PMID 23393199
- TXNIP: ExTRI2, NTNU Curated (3 up, 0 down); PMID 18848838, 34045679, 36775537, 36727359
- UBR2: ExTRI2; PMID 25539728
- UCN: ExTRI2 (2 up, 1 down); PMID 15885665, 22432129
- UGCG: ExTRI2, GEREDB (3 up, 0 down); PMID 18784083
- VCAM1: ExTRI2, GEREDB (5 up, 0 down); PMID 9468519, 24628691, 36696856
- VCL: ExTRI2; PMID 38218272
- VDR (vitamin D receptor): ExTRI2, DoRothEA_A; PMID 10460017
- VEGFA: ExTRI2, NTNU Curated, DoRothEA_A (26 up, 3 down); PMID 11353786, 12163680, 33920990, 16038047, 28374767, 23760290, 15921770, 21176444 and 19 more
- VEGFD: ExTRI2, TRRUST, NTNU Curated, DoRothEA_A (11 up, 2 down); PMID 19136250, 23157741, 8876195, 35537818, 10449752, 25596551, 15831677, 24115038 and 1 more
- VGF: ExTRI2, NTNU Curated (5 up, 0 down); PMID 24646654, 27164028
- VIM: ExTRI2, TFactS; PMID 17141758
- VIP: ExTRI2, TFactS, GEREDB (2 up, 0 down); PMID 20688121, 19712974, 1350204
- WEE1: ExTRI2, NTNU Curated (3 up, 0 down); PMID 11500387, 16000406
- WNT2: ExTRI2; PMID 28665975
- XRCC1: ExTRI2; PMID 24793792
- YAP1: ExTRI2 (5 up, 0 down); PMID 27284374, 36584685, 28931725
- ZFP36: ExTRI2; PMID 37983263, 32248342

Repressed targets (111):
- AANAT (aralkylamine N-acetyltransferase): ExTRI2, GEREDB (0 up, 4 down); PMID 16687308, 34763165
- ACACA (acetyl-CoA carboxylase alpha): ExTRI2; PMID 36696803
- ACAN (aggrecan): ExTRI2; PMID 24023832
- ADARB1 (adenosine deaminase RNA specific B1): ExTRI2; PMID 31968217
- ALAS1 (5'-aminolevulinate synthase 1): ExTRI2; PMID 12433930
- ALB (albumin): ExTRI2 (0 up, 2 down); PMID 8114691
- APOC3 (apolipoprotein C3): ExTRI2; PMID 36696803
- AQP5 (aquaporin 5): ExTRI2, NTNU Curated (0 up, 4 down); PMID 20522648, 26537593
- AR (androgen receptor): ExTRI2 (0 up, 4 down); PMID 9867253, 8798722, 9027330
- BCHE (butyrylcholinesterase): ExTRI2; PMID 21094673
- BGLAP (bone gamma-carboxyglutamate protein): ExTRI2, GEREDB, NTNU Curated (3 up, 4 down); PMID 8828501, 9610372, 10804019, 1749528, 2124710, 2159384, 14682477, 12239115 and 3 more
- BIRC5 (baculoviral IAP repeat containing 5): ExTRI2; PMID 23041974
- CA1 (carbonic anhydrase 1): ExTRI2; PMID 12853419
- CASP3 (caspase 3): ExTRI2 (1 up, 2 down); PMID 25354492, 17531086, 26858249
- CD274 (CD274 molecule): ExTRI2; PMID 35354691
- CDH1 (cadherin 1): ExTRI2, DoRothEA_A (0 up, 2 down); PMID 17141758, 7630631
- CDK2 (cyclin dependent kinase 2): ExTRI2 (1 up, 1 down); PMID 7630629, 9036948, 14699150
- CDKN1B (cyclin dependent kinase inhibitor 1B): ExTRI2; PMID 9036948, 23675277
- CDKN1C (cyclin dependent kinase inhibitor 1C): ExTRI2; PMID 32318583
- CDX2 (caudal type homeobox 2): ExTRI2, NTNU Curated (0 up, 2 down); PMID 9926923
- CFLAR (CASP8 and FADD like apoptosis regulator): ExTRI2, NTNU Curated (0 up, 10 down); PMID 17332355, 17909052, 21252908, 18056199, 18603132
- CKM (creatine kinase, M-type): ExTRI2 (0 up, 2 down); PMID 1313772
- CLDN4 (claudin 4): ExTRI2 (1 up, 1 down); PMID 37481839
- CLU (clusterin): ExTRI2, HTRI, TRRUST, DoRothEA_A (1 up, 7 down); PMID 10406964, 19531052
- CNTF (ciliary neurotrophic factor): ExTRI2; PMID 17442060, 34547370
- COL10A1 (collagen type X alpha 1 chain): ExTRI2, GEREDB; PMID 12210735
- COL2A1 (collagen type II alpha 1 chain): GEREDB; PMID 10914841, 10639331
- CSF1 (colony stimulating factor 1): ExTRI2, CytReg (1 up, 1 down); PMID 24994901, 24769444
- CSF1R (colony stimulating factor 1 receptor): ExTRI2, GEREDB (1 up, 1 down); PMID 7664671, 12468538, 1493432
- CSN2 (casein beta): ExTRI2; PMID 1508191
- CYP17A1 (cytochrome P450 family 17 subfamily A member 1): ExTRI2, GEREDB (1 up, 12 down); PMID 19850690, 17895316, 20720262, 20980388, 26526982
- CYP2J2 (cytochrome P450 family 2 subfamily J member 2): ExTRI2, NTNU Curated (0 up, 5 down); PMID 16008525, 12737630, 20180943
- CYP7A1 (cytochrome P450 family 7 subfamily A member 1): ExTRI2; PMID 30709899
- DRD2 (dopamine receptor D2): ExTRI2; PMID 22374467
- DRD5 (dopamine receptor D5): ExTRI2; PMID 22374467
- DSPP (dentin sialophosphoprotein): ExTRI2, GEREDB (0 up, 3 down); PMID 16541662
- EGR2 (early growth response 2): ExTRI2 (1 up, 1 down); PMID 2115122, 2111009
- ELAVL1 (ELAV like RNA binding protein 1): ExTRI2; PMID 15155837
- ELN (elastin): ExTRI2; PMID 1281483
- EPHA5 (EPH receptor A5): ExTRI2 (4 up, 1 down); PMID 29330744
- ESR1 (estrogen receptor 1): ExTRI2 (1 up, 2 down); PMID 1822395, 23274518, 1791843, 18247370
- FGF2 (fibroblast growth factor 2): ExTRI2, DoRothEA_A (1 up, 1 down); PMID 9501868, 12853419, 11245822, 12775238, 1391749, 11780366
- FOS (Fos proto-oncogene, AP-1 transcription factor subunit): TRRUST, NTNU Curated (0 up, 5 down); PMID 2498646, 1822246, 2511006, 2498806, 2513130
- GCLC (glutamate-cysteine ligase catalytic subunit): ExTRI2 (1 up, 1 down); PMID 17173895, 10751553
- GSR (glutathione-disulfide reductase): ExTRI2; PMID 21554639
- HBA2 (hemoglobin subunit alpha 2): ExTRI2; PMID 2506502
- HBB (hemoglobin subunit beta): ExTRI2; PMID 7891716, 1899842
- HEPHL1 (hephaestin like 1): ExTRI2; PMID 8627667
- HPGDS (hematopoietic prostaglandin D synthase): ExTRI2 (1 up, 3 down); PMID 9918819, 8290267
- IBSP (integrin binding sialoprotein): ExTRI2, GEREDB, NTNU Curated (2 up, 2 down); PMID 8837013, 22492284, 25895664, 23266625, 21276840
- IFNB1 (interferon beta 1): ExTRI2 (3 up, 2 down); PMID 11961557, 35082159, 22771905, 19667062
- IGFBP1 (insulin like growth factor binding protein 1): ExTRI2, GEREDB (1 up, 2 down); PMID 10375014, 11134330
- IGHE (immunoglobulin heavy constant epsilon): ExTRI2; PMID 18507650
- IGHG3 (immunoglobulin heavy constant gamma 3 (G3m marker)): ExTRI2; PMID 18507650
- IL12B (interleukin 12B): ExTRI2, TFactS, CytReg, DoRothEA_A (7 up, 10 down); PMID 14688340, 15270850, 25567680, 19285436, 26122641, 28013342, 16394015, 15187114 and 4 more
- IL13 (interleukin 13): CytReg (1 up, 1 down); PMID 15494506
- IL1B (interleukin 1 beta): ExTRI2, DoRothEA_A (1 up, 2 down); PMID 28438516, 11155165, 8688489, 12468538, 36696803
- IL2RB (interleukin 2 receptor subunit beta): ExTRI2 (1 up, 1 down); PMID 8229996, 15067049
- IL9 (interleukin 9): ExTRI2; PMID 28732646
- KLK2 (kallikrein related peptidase 2): ExTRI2; PMID 9867253, 9241247
- KLK3 (kallikrein related peptidase 3): ExTRI2; PMID 9211894, 9241247
- KRT12 (keratin 12): ExTRI2; PMID 18369693
- LHCGR (luteinizing hormone/choriogonadotropin receptor): ExTRI2 (0 up, 2 down); PMID 33933758
- LYVE1 (lymphatic vessel endothelial hyaluronan receptor 1): ExTRI2; PMID 9867253
- MAPK1 (mitogen-activated protein kinase 1): ExTRI2; PMID 26786102
- MAPK8 (mitogen-activated protein kinase 8): ExTRI2; PMID 23675277, 16829684
- MDC1 (mediator of DNA damage checkpoint 1): ExTRI2; PMID 28637007
- MIR122 (microRNA 122): ExTRI2; PMID 23791922
- MIR27A (microRNA 27a): ExTRI2; PMID 31047984
- MIR30A (microRNA 30a): ExTRI2; PMID 27067395
- MMP10 (matrix metallopeptidase 10): ExTRI2; PMID 24379408, 22926518
- MMP14 (matrix metallopeptidase 14): ExTRI2 (0 up, 2 down); PMID 28914985
- MTTP (microsomal triglyceride transfer protein): ExTRI2; PMID 36696803
- MYH6 (myosin heavy chain 6): NTNU Curated; PMID 17720185
- MYL2 (myosin light chain 2): NTNU Curated (0 up, 3 down); PMID 1559244
- MYOD1 (myogenic differentiation 1): ExTRI2, GEREDB (0 up, 5 down); PMID 8120060, 2548731, 1316910, 1313772
- MYOG (myogenin): ExTRI2 (0 up, 2 down); PMID 1313772, 11753683
- NFKB1 (nuclear factor kappa B subunit 1): TRRUST, DoRothEA_A (0 up, 2 down); PMID 20188076
- NFYA (nuclear transcription factor Y subunit alpha): ExTRI2 (0 up, 2 down); PMID 25281873, 30392062
- NPNT (nephronectin): ExTRI2 (0 up, 2 down); PMID 34645824
- NR1H3 (nuclear receptor subfamily 1 group H member 3): ExTRI2; PMID 28356389
- NR3C1 (nuclear receptor subfamily 3 group C member 1): ExTRI2, GEREDB, NTNU Curated, DoRothEA_A (2 up, 6 down); PMID 2118106, 9657066, 2169352, 8388998, 1650443, 12853419, 1508191, 21153089 and 2 more
- NR5A1 (nuclear receptor subfamily 5 group A member 1): ExTRI2; PMID 20980388
- NTF3 (neurotrophin 3): ExTRI2, TRRUST, DoRothEA_A; PMID 7733919, 10320796, 9952411
- PARP1 (poly(ADP-ribose) polymerase 1): ExTRI2; PMID 27787515
- PAX7 (paired box 7): ExTRI2, GEREDB (0 up, 3 down); PMID 14706339, 16892556
- PCK1 (phosphoenolpyruvate carboxykinase 1): NTNU Curated (0 up, 2 down); PMID 1325459
- PCK2 (phosphoenolpyruvate carboxykinase 2, mitochondrial): TRRUST, GEREDB; PMID 1325459
- PDGFRA (platelet derived growth factor receptor alpha): ExTRI2, NTNU Curated (0 up, 10 down); PMID 22322974, 22460709
- PGR (progesterone receptor): ExTRI2, HTRI, TRRUST, NTNU Curated, DoRothEA_A (1 up, 2 down); PMID 12446585, 14684847, 16293641
- PLAU (plasminogen activator, urokinase): ExTRI2, TRRUST, DoRothEA_A (1 up, 1 down); PMID 11774399, 29710490, 9560322, 7624151
- PNMT (phenylethanolamine N-methyltransferase): ExTRI2 (1 up, 1 down); PMID 15240402, 9572277, 10967299
- PRDM1 (PR/SET domain 1): ExTRI2, GEREDB (1 up, 1 down); PMID 15944271, 25288397
- PRMT5 (protein arginine methyltransferase 5): ExTRI2 (1 up, 3 down); PMID 26658161, 25281873
- PTH (parathyroid hormone): ExTRI2; PMID 8637502
- PTH1R (parathyroid hormone 1 receptor): ExTRI2, GEREDB (0 up, 2 down); PMID 10639331
- PTK2 (protein tyrosine kinase 2): ExTRI2; PMID 30670568
- S100A8 (S100 calcium binding protein A8): ExTRI2 (0 up, 3 down); PMID 12082614
- S100A9 (S100 calcium binding protein A9): ExTRI2 (0 up, 3 down); PMID 12082614
- S1PR2 (sphingosine-1-phosphate receptor 2): ExTRI2; PMID 27317945
- SLC10A2 (solute carrier family 10 member 2): ExTRI2, TRRUST, GEREDB, NTNU Curated (1 up, 13 down); PMID 12454857, 16890608, 24309182
- SLC5A1 (solute carrier family 5 member 1): ExTRI2; PMID 11257500
- SNAI1 (snail family transcriptional repressor 1): ExTRI2; PMID 29710490
- SPI1 (Spi-1 proto-oncogene): ExTRI2, TRRUST (0 up, 2 down); PMID 9988737
- TAGLN (transgelin): ExTRI2; PMID 11279108
- TERT (telomerase reverse transcriptase): ExTRI2, GEREDB (1 up, 1 down); PMID 16135795, 29422527, 33836600
- TLR4 (toll like receptor 4): GEREDB; PMID 19001741
- TNFRSF11B (TNF receptor superfamily member 11b): ExTRI2 (1 up, 3 down); PMID 12364326, 26751951, 26862884
- TXN (thioredoxin): ExTRI2; PMID 12660821
- UBE2L3 (ubiquitin conjugating enzyme E2 L3): ExTRI2 (0 up, 2 down); PMID 26318284
- UGT1A1 (UDP glucuronosyltransferase family 1 member A1): ExTRI2; PMID 15155837

Targets with no sign in the literature, given a positive sign by the database's default rules (149):
- ADM (adrenomedullin): ExTRI2; PMID 37576155
- AGTRAP (angiotensin II receptor associated protein): ExTRI2; PMID 37939250
- ALYREF (Aly/REF export factor): ExTRI2; PMID 9530505
- ANXA5 (annexin A5): ExTRI2; PMID 1297655
- APP (amyloid beta precursor protein): ExTRI2; PMID 8232942, 7970166
- ARG1 (arginase 1): ExTRI2; PMID 21810604
- ARNT (aryl hydrocarbon receptor nuclear translocator): DoRothEA_A
- ARSA (arylsulfatase A): ExTRI2; PMID 32233025
- ATAD3A (ATPase family AAA domain containing 3A): ExTRI2; PMID 34413925
- ATR (ATR checkpoint kinase): ExTRI2; PMID 28692051
- AURKB (aurora kinase B): ExTRI2; PMID 27866912
- BATF3 (basic leucine zipper ATF-like transcription factor 3): TRRUST, DoRothEA_A; PMID 12087103
- BBC3 (BCL2 binding component 3): ExTRI2; PMID 37217464, 23494858
- BCL2L1 (BCL2 like 1): ExTRI2, TRRUST, DoRothEA_A; PMID 16911523, 33351232, 34111459, 11278399
- CA9 (carbonic anhydrase 9): HTRI; PMID 11672442
- CAV1 (caveolin 1): ExTRI2; PMID 18055552
- CBLB (Cbl proto-oncogene B): ExTRI2; PMID 37576155
- CCNE2 (cyclin E2): ExTRI2; PMID 23675277
- CD40LG (CD40 ligand): ExTRI2, HTRI, TRRUST, TFactS, DoRothEA_A; PMID 11160303, 24630975
- CDC25A (cell division cycle 25A): ExTRI2; PMID 23675277
- CDK1 (cyclin dependent kinase 1): ExTRI2; PMID 7630629
- CEBPB (CCAAT enhancer binding protein beta): NTNU Curated; PMID 8264594
- CERS4 (ceramide synthase 4): ExTRI2; PMID 25451689
- CERS5 (ceramide synthase 5): ExTRI2; PMID 25451689
- CFH (complement factor H): ExTRI2; PMID 30642982
- CGA (glycoprotein hormones, alpha polypeptide): TFactS
- CGB3 (chorionic gonadotropin subunit beta 3): ExTRI2; PMID 7983049
- CHGB (chromogranin B): HTRI; PMID 20359597
- CHRM3 (cholinergic receptor muscarinic 3): ExTRI2; PMID 23395867
- CHRM5 (cholinergic receptor muscarinic 5): ExTRI2; PMID 23395867
- CHRNA4 (cholinergic receptor nicotinic alpha 4 subunit): ExTRI2; PMID 11846996
- CLDN10 (claudin 10): ExTRI2; PMID 23591077
- CR2 (complement C3d receptor 2): ExTRI2; PMID 9255938
- CSTA (cystatin A): HTRI, TRRUST, DoRothEA_A; PMID 9651321
- CXCL12 (C-X-C motif chemokine ligand 12): ExTRI2; PMID 24015267
- CXCR4 (C-X-C motif chemokine receptor 4): ExTRI2; PMID 35579162
- CYP1B1 (cytochrome P450 family 1 subfamily B member 1): ExTRI2; PMID 29290975
- DCBLD2 (discoidin, CUB and LCCL domain containing 2): ExTRI2; PMID 36727359
- DCX (doublecortin): ExTRI2; PMID 31430544
- DIO2 (iodothyronine deiodinase 2): ExTRI2; PMID 17991726
- DMP1 (dentin matrix acidic phosphoprotein 1): ExTRI2, NTNU Curated; PMID 12489182, 15308641, 15601844
- DOCK11 (dedicator of cytokinesis 11): ExTRI2; PMID 2850967
- E2F1 (E2F transcription factor 1): ExTRI2, NTNU Curated; PMID 22791811
- EFNB2 (ephrin B2): ExTRI2; PMID 32587656
- ELAVL2 (ELAV like RNA binding protein 2): ExTRI2; PMID 33564309
- ELK1 (ETS transcription factor ELK1): ExTRI2; PMID 23940030
- ETS1 (ETS proto-oncogene 1, transcription factor): NTNU Curated; PMID 1945412
- FCGRT (Fc gamma receptor and transporter): ExTRI2; PMID 26252948
- FGFR2 (fibroblast growth factor receptor 2): ExTRI2; PMID 21597713
- FLG (filaggrin): ExTRI2; PMID 36067301
- FOXA1 (forkhead box A1): ExTRI2, TRRUST, DoRothEA_A; PMID 22577344, 32289284
- FOXC1 (forkhead box C1): IntAct; PMID 25303530
- FOXO3 (forkhead box O3): IntAct; PMID 24298014
- GALR3 (galanin receptor 3): ExTRI2; PMID 25195605
- GATA3 (GATA binding protein 3): DoRothEA_A
- GRB2 (growth factor receptor bound protein 2): ExTRI2; PMID 23675277
- GREB1 (growth regulating estrogen receptor binding 1): IntAct, DoRothEA_A; PMID 25303530
- GRIK2 (glutamate ionotropic receptor kainate type subunit 2): ExTRI2, GEREDB; PMID 11925568
- GTF2IRD1 (GTF2I repeat domain containing 1): ExTRI2; PMID 22198572
- HIF3A (hypoxia inducible factor 3 subunit alpha): ExTRI2; PMID 37659297
- HLA-DRA (major histocompatibility complex, class II, DR alpha): TFactS, DoRothEA_A
- HLA-G (major histocompatibility complex, class I, G): ExTRI2; PMID 12183445
- HMBOX1 (homeobox containing 1): ExTRI2; PMID 30257388
- HMGCR (3-hydroxy-3-methylglutaryl-CoA reductase): ExTRI2; PMID 19095962
- HSPA1A (heat shock protein family A (Hsp70) member 1A): DoRothEA_A
- IER2 (immediate early response 2): ExTRI2; PMID 37983263
- IGF2 (insulin like growth factor 2): ExTRI2; PMID 1588949
- IGFBP7 (insulin like growth factor binding protein 7): ExTRI2; PMID 35741736
- IKZF1 (IKAROS family zinc finger 1): ExTRI2; PMID 20596648
- IL12A (interleukin 12A): DoRothEA_A
- IL2RA (interleukin 2 receptor subunit alpha): DoRothEA_A
- IL33R (interleukin 33 receptor): ExTRI2; PMID 8131748
- IL36RN (interleukin 36 receptor antagonist): ExTRI2; PMID 26676204
- IL4R (interleukin 4 receptor): DoRothEA_A
- IRAK1 (interleukin 1 receptor associated kinase 1): ExTRI2; PMID 22940243
- IRF4 (interferon regulatory factor 4): ExTRI2; PMID 37581569
- ISYNA1 (inositol-3-phosphate synthase 1): ExTRI2; PMID 23981673
- ITGA5 (integrin subunit alpha 5): TFactS, DoRothEA_A
- KRT16 (keratin 16): TFactS
- LINC01133 (long independently transcribed non-coding RNA 1133): ExTRI2; PMID 35017464
- LOXL4 (lysyl oxidase like 4): HTRI, DoRothEA_A; PMID 18586005
- LRIG2 (leucine rich repeats and immunoglobulin like domains 2): ExTRI2, TRRUST, DoRothEA_A; PMID 22721266
- MAP1LC3A (microtubule associated protein 1 light chain 3 alpha): ExTRI2; PMID 21597002
- MAP2K4 (mitogen-activated protein kinase kinase 4): ExTRI2; PMID 23675277
- MDFI (MyoD family inhibitor): ExTRI2; PMID 31212688
- MDK (midkine): ExTRI2; PMID 37336290
- MELTF (melanotransferrin): TRRUST, DoRothEA_A; PMID 8836133
- MIDN (midnolin): ExTRI2; PMID 35241633
- MIR223 (microRNA 223): ExTRI2; PMID 37480147
- MIR34A (microRNA 34a): ExTRI2; PMID 27235866
- MRTFA (myocardin related transcription factor A): GEREDB; PMID 12944485
- MSR1 (macrophage scavenger receptor 1): TFactS
- MT1A (metallothionein 1A): TFactS, NTNU Curated; PMID 14627804
- MT2A (metallothionein 2A): ExTRI2; PMID 31380415
- MTG1 (mitochondrial ribosome associated GTPase 1): ExTRI2; PMID 1325459
- NAT1 (N-acetyltransferase 1): ExTRI2, HTRI, DoRothEA_A; PMID 12946272, 8897970
- NOS3 (nitric oxide synthase 3): ExTRI2; PMID 27490694
- NPFFR2 (neuropeptide FF receptor 2): ExTRI2; PMID 20336629
- NR3C2 (nuclear receptor subfamily 3 group C member 2): ExTRI2; PMID 23395867
- NTRK1 (neurotrophic receptor tyrosine kinase 1): ExTRI2; PMID 17913374
- OR8A1 (olfactory receptor family 8 subfamily A member 1): ExTRI2; PMID 30203289
- PADI4 (peptidyl arginine deiminase 4): NTNU Curated; PMID 2690103
- PDHA1 (pyruvate dehydrogenase E1 subunit alpha 1): TRRUST, TFactS, DoRothEA_A; PMID 8476854
- PLK1 (polo like kinase 1): ExTRI2; PMID 23675277
- PLP1 (proteolipid protein 1): ExTRI2; PMID 14698351
- POLB (DNA polymerase beta): ExTRI2; PMID 1660142, 8109989, 1496917
- POTEF (POTE ankyrin domain family member F): ExTRI2; PMID 3561415, 12632510
- PPARD (peroxisome proliferator activated receptor delta): DoRothEA_A
- PRLR (prolactin receptor): ExTRI2; PMID 9717847
- PRUNE1 (prune exopolyphosphatase 1): ExTRI2; PMID 21964465
- PTGDS (prostaglandin D2 synthase): TFactS
- PTGER4 (prostaglandin E receptor 4): ExTRI2; PMID 10457163, 11058222
- RASA1 (RAS p21 protein activator 1): ExTRI2; PMID 23675277
- RBFOX3 (RNA binding fox-1 homolog 3): ExTRI2; PMID 31430544
- REV3L (REV3 like, DNA directed polymerase zeta catalytic subunit): ExTRI2; PMID 14610737
- RMND1 (required for meiotic nuclear division 1 homolog): ExTRI2; PMID 36690096
- RUNX2 (RUNX family transcription factor 2): DoRothEA_A
- SHISA7 (shisa family member 7): ExTRI2; PMID 36727359
- SIGLEC10 (sialic acid binding Ig like lectin 10): ExTRI2; PMID 35075579
- SIRT3 (sirtuin 3): ExTRI2; PMID 19714312
- SLAMF7 (SLAM family member 7): ExTRI2; PMID 37581569
- SMAD4 (SMAD family member 4): TRRUST, TFactS, DoRothEA_A; PMID 11854297
- SPRR3 (small proline rich protein 3): TRRUST, TFactS, DoRothEA_A; PMID 9889002
- SRC (SRC proto-oncogene, non-receptor tyrosine kinase): ExTRI2; PMID 22940243
- ST6GAL2 (ST6 beta-galactoside alpha-2,6-sialyltransferase 2): ExTRI2; PMID 36727359
- STAT1 (signal transducer and activator of transcription 1): ExTRI2; PMID 37480147
- SYK (spleen associated tyrosine kinase): ExTRI2; PMID 22940243
- SYNM (synemin): ExTRI2; PMID 7478238
- TAC1 (tachykinin precursor 1): ExTRI2, TFactS; PMID 9429659
- TBP (TATA-box binding protein): ExTRI2; PMID 8065335
- TFF1 (trefoil factor 1): ExTRI2; PMID 16293641
- TGM1 (transglutaminase 1): ExTRI2, TFactS; PMID 7866310
- TIMP2 (TIMP metallopeptidase inhibitor 2): ExTRI2; PMID 14766052
- TLR2 (toll like receptor 2): ExTRI2; PMID 28438516
- TNFRSF10B (TNF receptor superfamily member 10b): ExTRI2; PMID 33836600
- TPSD1 (tryptase delta 1): NTNU Curated; PMID 16730810
- TSHB (thyroid stimulating hormone subunit beta): TFactS
- TSLP (thymic stromal lymphopoietin): ExTRI2; PMID 22284418
- UBC (ubiquitin C): ExTRI2; PMID 28901494
- UBP1 (upstream binding protein 1): DoRothEA_A
- UCHL3 (ubiquitin C-terminal hydrolase L3): ExTRI2; PMID 37460253
- UPP1 (uridine phosphorylase 1): NTNU Curated; PMID 16537893
- USP6 (ubiquitin specific peptidase 6): ExTRI2; PMID 9651321
- WNT7B (Wnt family member 7B): ExTRI2; PMID 32686768
- WNT9A (Wnt family member 9A): ExTRI2; PMID 32686768
- WT1 (WT1 transcription factor): ExTRI2; PMID 27193767
- XAF1 (XIAP associated factor 1): ExTRI2; PMID 27733608
- XYLT2 (xylosyltransferase 2): ExTRI2; PMID 23675277
- YWHAG (tyrosine 3-monooxygenase/tryptophan 5-monooxygenase activation protein gamma): ExTRI2; PMID 28745316
